GMP biosynthesis in Methanococcoides burtonii (strain DSM 6242 / NBRC 107633 / OCM 468 / ACE-M)

Class: Purine metabolism

Sub-pathway: GMP from XMP (L-Gln route)
Step 1 of 1: GMP synthase [glutamine-hydrolyzing] subunit A, gene guaAA (Mbur_2002), UniProt Q12UJ5, EC 6.3.5.2
  XMP + L-glutamine + ATP + H2O = GMP + L-glutamate + AMP + diphosphate + 2 H(+) [RHEA:11680]
  Function: Catalyzes the synthesis of GMP from XMP.
  Evidence for the pathway: by sequence model
Step 1 of 1: GMP synthase [glutamine-hydrolyzing] subunit B, gene guaAB (Mbur_0058), UniProt Q12ZP6, EC 6.3.5.2
  XMP + L-glutamine + ATP + H2O = GMP + L-glutamate + AMP + diphosphate + 2 H(+) [RHEA:11680]
  Evidence for the pathway: by sequence model
